Left side:
- a 1-acyl-sn-glycero-3-phosphocholine [1-O-acyl-sn-glycero-3-phosphocholine]: CHEBI:58168; formula C9H19NO7PR, charge 0; SMILES [1*]C(=O)OC[C@@H](O)COP(=O)([O-])OCC[N+](C)(C)C
- (5Z,8Z,11Z,14Z)-eicosatetraenoyl-CoA [arachidonoyl-CoA(4−)]: CHEBI:57368; formula C41H62N7O17P3S, charge -4; SMILES CCCCC/C=C\C/C=C\C/C=C\C/C=C\CCCC(=O)SCCNC(=O)CCNC(=O)[C@H](O)C(C)(C)COP(=O)([O-])OP(=O)([O-])OC[C@H]1O[C@@H](n2cnc3c(N)ncnc32)[C@H](O)[C@@H]1OP(=O)([O-])[O-]
Right side:
- 1-acyl-2-(5Z,8Z,11Z,14Z-eicosatetraenoyl)-sn-glycero-3-phosphocholine [1-acyl-2-arachidonoyl-sn-glycero-3-phosphocholine]: CHEBI:75063; formula C29H49NO8PR, charge 0; SMILES *C(=O)OC[C@H](COP(=O)([O-])OCC[N+](C)(C)C)OC(=O)CCC/C=C\C/C=C\C/C=C\C/C=C\CCCCC
- CoA [coenzyme A(4−)]: CHEBI:57287; formula C21H32N7O16P3S, charge -4; SMILES CC(C)(COP(=O)([O-])OP(=O)([O-])OC[C@H]1O[C@@H](n2cnc3c(N)ncnc32)[C@H](O)[C@@H]1OP(=O)([O-])[O-])[C@@H](O)C(=O)NCCC(=O)NCCS
Reaction SMILES (left to right): CCCCC/C=C\C/C=C\C/C=C\C/C=C\CCCC(=O)SCCNC(=O)CCNC(=O)[C@H](O)C(C)(C)COP(=O)([O-])OP(=O)([O-])OC[C@H]1O[C@@H](N2C=NC3=C2N=CN=C3N)[C@H](O)[C@@H]1OP(=O)([O-])[O-].[1*]C(=O)OC[C@@H](O)COP(=O)([O-])OCC[N+](C)(C)C>>*C(=O)OC[C@H](COP(=O)([O-])OCC[N+](C)(C)C)OC(=O)CCC/C=C\C/C=C\C/C=C\C/C=C\CCCCC.CC(C)(COP(=O)([O-])OP(=O)([O-])OC[C@H]1O[C@@H](N2C=NC3=C2N=CN=C3N)[C@H](O)[C@@H]1OP(=O)([O-])[O-])[C@@H](O)C(=O)NCCC(=O)NCCS
Status: approved, chemically balanced.

Enzymes curated in Swiss-Prot (4 proteins, 4 organisms):
- Homo sapiens (Human): LPCAT3, Lysophospholipid acyltransferase 5 (Q6P1A2; physiological direction left-to-right; experimental; PMID:18782225)
- Bos taurus (Bovine): LPCAT3, Lysophospholipid acyltransferase 5 (Q3SZL3; physiological direction left-to-right; by similarity)
- Mus musculus (Mouse): Lpcat3, Lysophospholipid acyltransferase 5 (Q91V01; physiological direction left-to-right; by similarity)
- Rattus norvegicus (Rat): Lpcat3, Lysophospholipid acyltransferase 5 (Q5FVN0; physiological direction left-to-right; by similarity)

Literature: PMID:18782225

These participants make up RHEA:37559: a 1-acyl-sn-glycero-3-phosphocholine + (5Z,8Z,11Z,14Z)-eicosatetraenoyl-CoA = 1-acyl-2-(5Z,8Z,11Z,14Z-eicosatetraenoyl)-sn-glycero-3-phosphocholine + CoA
Gene Ontology function: GO:0047184 1-acylglycerophosphocholine O-acyltransferase activity
Specific form of: a 1-acyl-sn-glycero-3-phosphocholine + an acyl-CoA = a 1,2-diacyl-sn-glycero-3-phosphocholine + CoA (RHEA:12937)
General form of 5 reaction(s):
- (5Z,8Z,11Z,14Z)-eicosatetraenoyl-CoA + 1-hexadecanoyl-sn-glycero-3-phosphocholine = 1-hexadecanoyl-2-(5Z,8Z,11Z,14Z-eicosatetraenoyl)-sn-glycero-3-phosphocholine + CoA (RHEA:35999)
- 1-(9Z-octadecenoyl)-sn-glycero-3-phosphocholine + (5Z,8Z,11Z,14Z)-eicosatetraenoyl-CoA = 1-(9Z)-octadecenoyl-2-(5Z,8Z,11Z,14Z)-icosatetraenoyl-sn-glycero-3-phosphocholine + CoA (RHEA:37395)
- 1-octadecanoyl-sn-glycero-3-phosphocholine + (5Z,8Z,11Z,14Z)-eicosatetraenoyl-CoA = 1-octadecanoyl-2-(5Z,8Z,11Z,14Z-eicosatetraenoyl)-sn-glycero-3-phosphocholine + CoA (RHEA:37479)
- 1-dodecanoyl-sn-glycero-3-phosphocholine + (5Z,8Z,11Z,14Z)-eicosatetraenoyl-CoA = 1-dodecanoyl-2-(5Z,8Z,11Z,14Z)-eicosatetraenoyl-sn-glycero-3-phosphocholine + CoA (RHEA:37483)
- 1-eicosanoyl-sn-glycero-3-phosphocholine + (5Z,8Z,11Z,14Z)-eicosatetraenoyl-CoA = 1-eicosanoyl-2-(5Z,8Z,11Z,14Z)-eicosatetraenoyl-sn-glycero-3-phosphocholine + CoA (RHEA:37487)
